Valine, leucine and isoleucine degradation

ModelSEED model template for human. Each reaction is followed by the functional roles that bring it into a model.

H2O + NAD + L-Leucine <=> NADH + NH3 + H+ + 4MOP (rxn00804; conditional)
  requires: Leucine dehydrogenase (EC 1.4.1.9)
TPP + H+ + 4MOP => CO2 + 3-Methyl-1-hydroxybutyl-TPP (rxn07432; conditional)
  requires: Branched-chain alpha-keto acid dehydrogenase, E1 component, beta subunit (EC 1.2.4.4) AND Branched-chain alpha-keto acid dehydrogenase, E1 component, alpha subunit (EC 1.2.4.4)
Lipoamide + 3-Methyl-1-hydroxybutyl-TPP <=> TPP + H+ + S-(3-Methylbutanoyl)-dihydrolipoamide-E (rxn07433; conditional)
  requires: Branched-chain alpha-keto acid dehydrogenase, E1 component, beta subunit (EC 1.2.4.4) AND Branched-chain alpha-keto acid dehydrogenase, E1 component, alpha subunit (EC 1.2.4.4)
TPP + H+ + 3-Methyl-2-oxobutanoate => CO2 + 2-Methyl-1-hydroxypropyl-TPP (rxn07430; conditional)
  requires: Branched-chain alpha-keto acid dehydrogenase, E1 component, beta subunit (EC 1.2.4.4) AND Branched-chain alpha-keto acid dehydrogenase, E1 component, alpha subunit (EC 1.2.4.4)
Lipoamide + 2-Methyl-1-hydroxypropyl-TPP <=> TPP + S-(2-Methylpropionyl)-dihydrolipoamide (rxn07431; conditional)
  requires: Branched-chain alpha-keto acid dehydrogenase, E1 component, beta subunit (EC 1.2.4.4) AND Branched-chain alpha-keto acid dehydrogenase, E1 component, alpha subunit (EC 1.2.4.4)
TPP + H+ + 3MOP => CO2 + 2-Methyl-1-hydroxybutyl-TPP (rxn07434; conditional)
  requires: Branched-chain alpha-keto acid dehydrogenase, E1 component, beta subunit (EC 1.2.4.4) AND Branched-chain alpha-keto acid dehydrogenase, E1 component, alpha subunit (EC 1.2.4.4)
Lipoamide + 2-Methyl-1-hydroxybutyl-TPP <=> TPP + H+ + S-(2-Methylbutanoyl)-dihydrolipoamide-E (rxn07435; conditional)
  requires: Branched-chain alpha-keto acid dehydrogenase, E1 component, beta subunit (EC 1.2.4.4) AND Branched-chain alpha-keto acid dehydrogenase, E1 component, alpha subunit (EC 1.2.4.4)
2-Oxoglutarate + L-Leucine <=> L-Glutamate + 4MOP (rxn00806; conditional)
  requires: Branched-chain amino acid aminotransferase (EC 2.6.1.42)
2-Oxoglutarate + L-Valine <=> L-Glutamate + 3-Methyl-2-oxobutanoate (rxn00903; conditional)
  requires: Branched-chain amino acid aminotransferase (EC 2.6.1.42)
H2O + NAD + L-Valine <=> NADH + NH3 + H+ + 3-Methyl-2-oxobutanoate (rxn01045; conditional)
  requires: Leucine dehydrogenase (EC 1.4.1.9)
L-Leucine <=> L-beta-Leucine (rxn00807; conditional)
H2O + NAD + L-beta-Leucine <=> NADH + NH3 + H+ + beta-Ketoisocaproate (rxn02783; conditional)
H2O + O2 + L-Isoleucine <=> NH3 + H2O2 + 3MOP (rxn01574; conditional)
2-Oxoglutarate + L-Isoleucine <=> L-Glutamate + 3MOP (rxn01575; conditional)
  requires: Branched-chain amino acid aminotransferase (EC 2.6.1.42)
2-Oxoglutarate + L-3-Amino-isobutyrate <=> L-Glutamate + 3-Oxo-2-methylpropanoate (rxn02926; conditional)
H2O + NAD + 3-Oxo-2-methylpropanoate <=> NADH + 2 H+ + Methylmalonate (rxn02729; conditional)
Dihydrolipoamide + Isobutyryl-CoA <=> CoA + S-(2-Methylpropionyl)-dihydrolipoamide (rxn01925; conditional)
  requires: Dihydrolipoamide acyltransferase component of branched-chain alpha-keto acid dehydrogenase complex (EC 2.3.1.168) OR Lipoamide acyltransferase component of branched-chain alpha-keto acid dehydrogenase complex (EC 2.3.1.-)
3-Hydroxyisovaleryl-CoA <=> H2O + Dimethylacryloyl-CoA (rxn02888; conditional)
FADH2 + Dimethylacryloyl-CoA => FAD + Isovaleryl-CoA (rxn02866; conditional)
  requires: Isovaleryl-CoA dehydrogenase (EC 1.3.99.10)
Dihydrolipoamide + Isovaleryl-CoA <=> CoA + H+ + S-(3-Methylbutanoyl)-dihydrolipoamide-E (rxn06586; conditional)
  requires: Dihydrolipoamide acyltransferase component of branched-chain alpha-keto acid dehydrogenase complex (EC 2.3.1.168)
NAD + 2-methyl-3-hydroxy-butyryl-CoA <=> NADH + H+ + 2-Methylacetoacetyl-CoA (rxn02933; conditional)
  requires: (Enoyl-CoA hydratase [isoleucine degradation] (EC 4.2.1.17) AND 3-hydroxyacyl-CoA dehydrogenase (EC 1.1.1.35)) OR 3-hydroxy-2-methylbutyryl-CoA dehydrogenase (EC 1.1.1.178) OR 3-hydroxyacyl-CoA dehydrogenase (EC 1.1.1.35)
Acetyl-CoA + Propionyl-CoA <=> CoA + 2-Methylacetoacetyl-CoA (rxn00676; conditional)
  requires: 3-ketoacyl-CoA thiolase [isoleucine degradation] (EC 2.3.1.16) OR 3-ketoacyl-CoA thiolase (EC 2.3.1.16)
2-methyl-3-hydroxy-butyryl-CoA <=> H2O + Tiglyl-CoA (rxn02934; conditional)
  requires: Enoyl-CoA hydratase (EC 4.2.1.17) OR Enoyl-CoA hydratase [isoleucine degradation] (EC 4.2.1.17)
H2O + Methacrylyl-CoA <=> (S)-3-Hydroxyisobutyryl-CoA (rxn02949; conditional)
  requires: Enoyl-CoA hydratase [valine degradation] (EC 4.2.1.17) OR Enoyl-CoA hydratase (EC 4.2.1.17)
H2O + (S)-3-Hydroxyisobutyryl-CoA => CoA + H+ + 3-Hydroxyisobutyrate (rxn03433; conditional)
  requires: 3-hydroxyisobutyryl-CoA hydrolase (EC 3.1.2.4)
Dihydrolipoamide + 2-Methylbutyryl-CoA <=> CoA + H+ + S-(2-Methylbutanoyl)-dihydrolipoamide-E (rxn06335; conditional)
  requires: Dihydrolipoamide acyltransferase component of branched-chain alpha-keto acid dehydrogenase complex (EC 2.3.1.168) OR Lipoamide acyltransferase component of branched-chain alpha-keto acid dehydrogenase complex (EC 2.3.1.-)
NAD + (S)-3-Hydroxyisobutyrate <=> NADH + H+ + (S)-Methylmalonate semialdehyde (rxn15510; gapfilling)
NAD + CoA + (S)-Methylmalonate semialdehyde => NADH + CO2 + Propionyl-CoA (rxn15094; gapfilling)
NAD + Enzyme N6-(dihydrolipoyl)lysine <=> NADH + H+ + Enzyme N6-(lipoyl)lysine (rxn15694; gapfilling)
Succinyl-CoA + Acetoacetate <=> Succinate + Acetoacetyl-CoA (rxn00290; conditional)
  requires: Succinyl-CoA:3-ketoacid-coenzyme A transferase subunit B (EC 2.8.3.5) OR (Butyrate-acetoacetate CoA-transferase subunit B (EC 2.8.3.9) AND Butyrate-acetoacetate CoA-transferase subunit A (EC 2.8.3.9)) OR Succinyl-CoA:3-ketoacid-coenzyme A transferase subunit A (EC 2.8.3.5)
H2O + Acetyl-CoA + Acetoacetyl-CoA => CoA + H+ + HMG-CoA (rxn01454; conditional)
  requires: Hydroxymethylglutaryl-CoA synthase (EC 2.3.3.10)
HMG-CoA <=> Acetyl-CoA + Acetoacetate (rxn00991; conditional)
  requires: Hydroxymethylglutaryl-CoA lyase (EC 4.1.3.4)
HMG-CoA <=> H2O + 3-Methylglutaconyl-CoA (rxn01504; conditional)
  requires: Methylglutaconyl-CoA hydratase (EC 4.2.1.18) OR methylglutaconyl-CoA hydratase (EC 4.2.1.18)
ATP + H2CO3 + Dimethylacryloyl-CoA <=> ADP + Phosphate + H+ + 3-Methylglutaconyl-CoA (rxn02889; conditional)
  requires: Methylcrotonyl-CoA carboxylase biotin-containing subunit (EC 6.4.1.4) OR (Biotin carboxylase of methylcrotonyl-CoA carboxylase (EC 6.3.4.14) AND Methylcrotonyl-CoA carboxylase carboxyl transferase subunit (EC 6.4.1.4))
L-Alanine + 3-Oxo-2-methylpropanoate <=> Pyruvate + L-3-Amino-isobutyrate (rxn02925; conditional)
  requires: Omega-amino acid--pyruvate aminotransferase (EC 2.6.1.18)
H2O2 + H+ + Methylmalonate <=> H2O + O2 + 3-Oxo-2-methylpropanoate (rxn11475; conditional)
  requires: aldehyde oxidase (EC 1.2.3.1)
H2O + NAD + (S)-Methylmalonate semialdehyde <=> NADH + 2 H+ + Methylmalonate (rxn35536; gapfilling)